EC 2.5.1.10: (2E,6E)-farnesyl diphosphate synthase (BRENDA) (part 3 of 6)
Reaction: geranyl diphosphate + isopentenyl diphosphate = diphosphate + (2E,6E)-farnesyl diphosphate

Protein in Toxoplasma gondii: studied in [Szajnman 2008]; FPPS (Q197X6) [Li 2012, Rosso 2011]
Substrates and products in Toxoplasma gondii: geranyl diphosphate + isopentenyl diphosphate -> diphosphate + (2E,6E)-farnesyl diphosphate [Li 2012, Rosso 2011]
Inhibitors (-) in Toxoplasma gondii: 1-[(n-hept-1-ylamino)ethyl] 1,1-bisphosphonic acid [Szajnman 2008]; 1-[(n-hex-1-ylamino)ethyl] 1,1-bisphosphonic acid [Szajnman 2008]; 1-[(n-oct-1-ylamino)ethyl] 1,1-bisphosphonic acid [Szajnman 2008]; 1-[(n-pent-1-ylamino)ethyl] 1,1-bisphosphonic acid [Szajnman 2008]; 1-[(prop-1-ylamino)ethyl] 1,1-bisphosphonic acid [Szajnman 2008]; 1-[(prop-2-ylamino)ethyl] 1,1-bisphosphonic acid [Szajnman 2008]; 1-[(benzylamino)ethyl] 1,1-bisphosphonic acid [Rosso 2011]; 1-[(n-dec-1-ylamino)ethyl] 1,1-bisphosphonic acid [Rosso 2011]; 1-[(n-dodec-1-ylamino)ethyl] 1,1-bisphosphonic acid [Rosso 2011]; 1-[(n-non-1-ylamino)ethyl] 1,1-bisphosphonic acid [Rosso 2011]; 1-[(n-tetradec-1-ylamino)ethyl] 1,1-bisphosphonic acid [Rosso 2011]; 1-[(n-undec-1-ylamino)ethyl] 1,1-bisphosphonic acid [Rosso 2011]; alendronate [Rosso 2011]; ibandronate [Rosso 2011]; pamidronate [Rosso 2011]; risedronate [Rosso 2011]; [2-(heptylamino)ethane-1,1-diyl]bis(phosphonic acid) [Rosso 2011]; [2-(hexylamino)ethane-1,1-diyl]bis(phosphonic acid) (competitive inhibitor) [Rosso 2011]
IC50 in Toxoplasma gondii: 0.00008 mM for 1-[(n-pent-1-ylamino)ethyl] 1,1-bisphosphonic acid (pH 7.4, 37°C) [Szajnman 2008]; 0.000087 mM for 1-[(n-oct-1-ylamino)ethyl] 1,1-bisphosphonic acid (pH 7.4, 37°C) [Szajnman 2008]; 0.000095 mM for 1-[(n-hept-1-ylamino)ethyl] 1,1-bisphosphonic acid (pH 7.4, 37°C) [Szajnman 2008]; 0.000137 mM for 1-[(n-hex-1-ylamino)ethyl] 1,1-bisphosphonic acid (pH 7.4, 37°C) [Szajnman 2008]; 0.000298 mM for 1-[(prop-1-ylamino)ethyl] 1,1-bisphosphonic acid (pH 7.4, 37°C) [Szajnman 2008]; 0.000337 mM for 1-[(prop-2-ylamino)ethyl] 1,1-bisphosphonic acid (pH 7.4, 37°C) [Szajnman 2008]; 0.000068 mM for 1-[(n-dec-1-ylamino)ethyl] 1,1-bisphosphonic acid (in 10 mM HEPES, pH 7.4, 5 mM MgCl2, 2 mM dithiothreitol, at 37°C) [Rosso 2011]; 0.000074 mM for risedronate (in 10 mM HEPES, pH 7.4, 5 mM MgCl2, 2 mM dithiothreitol, at 37°C) [Rosso 2011]; 0.000093 mM for 1-[(n-dodec-1-ylamino)ethyl] 1,1-bisphosphonic acid (in 10 mM HEPES, pH 7.4, 5 mM MgCl2, 2 mM dithiothreitol, at 37°C) [Rosso 2011]; 0.00014 mM for [2-(hexylamino)ethane-1,1-diyl]bis(phosphonic acid) (pH and temperature not specified in the publication) [Rosso 2011]; 0.000292 mM for 1-[(n-tetradec-1-ylamino)ethyl] 1,1-bisphosphonic acid (IC50 above 0.001 mM, in 10 mM HEPES, pH 7.4, 5 mM MgCl2, 2 mM dithiothreitol, at 37°C) [Rosso 2011]; 0.00044 mM for 1-[(n-non-1-ylamino)ethyl] 1,1-bisphosphonic acid (in 10 mM HEPES, pH 7.4, 5 mM MgCl2, 2 mM dithiothreitol, at 37°C) [Rosso 2011]; 0.000868 mM for 1-[(n-undec-1-ylamino)ethyl] 1,1-bisphosphonic acid (in 10 mM HEPES, pH 7.4, 5 mM MgCl2, 2 mM dithiothreitol, at 37°C) [Rosso 2011]
Source tissue in Toxoplasma gondii: tachyzoite [Li 2012, Rosso 2011]
Subunits in Toxoplasma gondii: x * 75000, recombinant enzyme, SDS-PAGE [Li 2012]; x * 58000, native enzyme, SDS-PAGE [Li 2012]; x * 69600, calculated from amino acid sequence [Li 2012]
Molecular weight in Toxoplasma gondii: 58000 Da (x * 58000, native enzyme, SDS-PAGE) [Li 2012]; 69600 Da (x * 69600, calculated from amino acid sequence) [Li 2012]; 75000 Da (x * 75000, recombinant enzyme, SDS-PAGE) [Li 2012]
Cloning in Toxoplasma gondii: expressed in Escherichia coli BL21(DE3) cells [Li 2012]
Purification in Toxoplasma gondii: anti-FLAG M2 affinity resin chromatography and nickel affinity column chromatography [Li 2012]
Names used in Toxoplasma gondii: farnesyl diphosphate synthase (Toxoplasma gondii possesses a bifunctional farnesyl diphosphate/geranylgeranyl diphosphate synthase) [Li 2012]; FPPS [Li 2012, Rosso 2011]; farnesyl diphosphate synthase [Rosso 2011]

Protein in Leishmania major: studied in [Aripirala 2014]; Q4QBL1 [Maheshwari 2020, Mukherjee 2019]
Natural substrates and products in Leishmania major: geranyl diphosphate + isopentenyl diphosphate -> diphosphate + (2E,6E)-farnesyl diphosphate [Aripirala 2014]; dimethylallyl diphosphate + isopentenyl diphosphate -> diphosphate + geranyl diphosphate (the enzyme catalyzes the sequential condensation of dimethylallyl diphosphate (C5) with isopentenyl diphosphate (IPP) and the resulting geranyl diphosphate (GPP) with another molecule of IPP, eventually producing farnesyl diphosphate which is a precursor for the biosynthesis of a vast majority of isoprenoids) [Maheshwari 2020]; dimethylallyl diphosphate + isopentenyl diphosphate -> diphosphate + geranyl diphosphate (the enzyme catalyzes the sequential condensation of dimethylallyl diphosphate with isopentenyl diphosphate and the resulting geranyl diphosphate with another molecule of isopentenyl diphosphate, eventually producing farnesyl diphosphate) [Maheshwari 2020]; geranyl diphosphate + isopentenyl diphosphate -> diphosphate + (2E,6E)-farnesyl diphosphate (the enzyme catalyzes the sequential condensation of dimethylallyl diphosphate (C5) with isopentenyl diphosphate (IPP) and the resulting geranyl diphosphate (GPP) with another molecule of IPP, eventually producing farnesyl diphosphate which is a precursor for the biosynthesis of a vast majority of isoprenoids) [Maheshwari 2020]; geranyl diphosphate + isopentenyl diphosphate -> diphosphate + (2E,6E)-farnesyl diphosphate (the enzyme catalyzes the sequential condensation of dimethylallyl diphosphate with isopentenyl diphosphate and the resulting geranyl diphosphate with another molecule of isopentenyl diphosphate, eventually producing farnesyl diphosphate) [Maheshwari 2020]
Substrates and products in Leishmania major: dimethylallyl diphosphate + isopentenyl diphosphate -> diphosphate + geranyl diphosphate (the enzyme catalyzes the sequential condensation of dimethylallyl diphosphate (C5) with isopentenyl diphosphate (IPP) and the resulting geranyl diphosphate (GPP) with another molecule of IPP, eventually producing farnesyl diphosphate) [Maheshwari 2020]; geranyl diphosphate + isopentenyl diphosphate -> diphosphate + (2E,6E)-farnesyl diphosphate (the enzyme catalyzes the sequential condensation of dimethylallyl diphosphate (C5) with isopentenyl diphosphate (IPP) and the resulting geranyl diphosphate (GPP) with another molecule of IPP, eventually producing farnesyl diphosphate) [Maheshwari 2020]
Metals and ions in Leishmania major: Mg2+ (contains Mg2+) [Aripirala 2014]
Inhibitors (-) in Leishmania major: 1-(2-hydroxy-2,2-diphosphonoethyl)-3-phenylpyridinium [Aripirala 2014]; 3-butyl-1-(2,2-diphosphonoethyl)pyridinium [Aripirala 2014, Maheshwari 2020]; 3-fluoro-1-(2-hydroxy-2,2-diphosphonoethyl)-pyridinium [Aripirala 2014]; zoledronate [Aripirala 2014]
Ki in Leishmania major: 0.000001 mM for 1-(2-hydroxy-2,2-diphosphonoethyl)-3-phenylpyridinium (pH and temperature not specified in the publication) [Aripirala 2014]; 0.000011 mM for zoledronate (pH and temperature not specified in the publication) [Aripirala 2014]; 0.00005 mM for 3-fluoro-1-(2-hydroxy-2,2-diphosphonoethyl)-pyridinium (pH and temperature not specified in the publication) [Aripirala 2014]
Function in Leishmania major: drug target (the enzyme is a drug target for the treatment of cutaneous leishmaniasis) [Mukherjee 2019]; metabolism (the enzyme catalyzes the formation of farnesyl pyrophosphate, a key intermediate for the biosynthesis of all isoprenoids) [Mukherjee 2019]; physiological function (farnesyl pyrophosphate synthase is essential for the promastigote and amastigote stages in Leishmania major) [Mukherjee 2019]
Variants in Leishmania major: T164F (mutation completely abolishes the activity) [Maheshwari 2020]; T164F (mutation completely abolishes the activity of the enzyme. No significant thermal shift between the wild-type enzyme and the mutants, indicating that the single-point mutations do not disrupt the folding or stability of the enzyme) [Maheshwari 2020]; T164W (mutation completely abolishes the activity) [Maheshwari 2020]; T164W (mutation completely abolishes the activity of the enzyme. No significant thermal shift between the wild-type enzyme and the mutants, indicating that the single-point mutations do not disrupt the folding or stability of the enzyme) [Maheshwari 2020]; T164Y (mutation displays dual product specificity and produces a mixture geranyl diphosphate and farnesyl diphosphate as final products, with an activity for farnesyl diphosphate synthesis that is lower than that of the wild-type enzyme) [Maheshwari 2020]; T164Y (mutation displays dual product specificity and produces a mixture geranyl diphosphate and farnesyl diphosphate as final products, with an activity for farnesyl diphosphate synthesis that is lower than that of the wild-type enzyme. No significant thermal shift between the wild-type enzyme and the mutants, indicating that the single-point mutations do not disrupt the folding or stability of the enzyme) [Maheshwari 2020]
Subunits in Leishmania major: homodimer [Aripirala 2014, Maheshwari 2020]
pH optimum in Leishmania major: 8 [Maheshwari 2020]
pH stability in Leishmania major: 7.5-8 (most stable from pH 7.5 to 8.0) [Maheshwari 2020]
Thermal stability in Leishmania major: 94 °C (Tm-value above, wild-type and mutant enzymes) [Maheshwari 2020]
Crystal structure in Leishmania major: in complex with isopentenyl diphosphate and inhibitors, hanging drop vapor diffusion method, using 15-25% (w/v) PEG 3350, 0.1-0.2 M calcium acetate, 0.1 M MES sodium salt pH 6.5 [Aripirala 2014]; crystals of mutant enzymes E97Y, T164Y, and T164W, are produced using the hanging drop vapor diffusion technique at 18°C. Proteins are co-crystallized with inhibitor 476A and substrate IPP in the presence of MgCl [Maheshwari 2020]; hanging drop vapor diffusion technique at 18°C. Crystal structures of mutant enzymes E97Y, T164W, and T164Y bound with 3-butyl-1-(2,2-diphosphonoethyl)pyridinium, isopentenyl diphosphate, and modeled farnesyl diphosphate provide strong evidence that these mutations produce the observed effects by altering the size of the binding pocket for the growing isoprenoid chain in the active site of the enzyme [Maheshwari 2020]
Cloning in Leishmania major: expression in Escherichia coli BL21 (DE3) cells [Maheshwari 2020]
Purification in Leishmania major: HisTrap Ni2+-chelate column chromatography [Aripirala 2014]
Names used in Leishmania major: farnesyl pyrophosphate synthase [Aripirala 2014, Mukherjee 2019]; FPPS [Aripirala 2014, Maheshwari 2020, Mukherjee 2019]; farnesyl diphosphate synthase [Maheshwari 2020]

Protein in Saccharomyces cerevisiae: studied in [Bartlett 1985]; ERG20 (P08524) [Fischer 2011]; ERG20 (P08524) (S288c-derivative laboratory strain) [Rubat 2017]
Natural substrates and products in Saccharomyces cerevisiae: dimethylallyl diphosphate + isopentenyl diphosphate -> diphosphate + geranyl diphosphate (reaction of EC 2.5.1.1. the enzyme catalyzes the sequential condensation of two molecules of isopentenyl diphosphate (IPP) with dimethylallyl diphosphate (DMAPP), producing geranyl diphosphate (GPP) and farnesyl diphosphate) [Rubat 2017]; dimethylallyl diphosphate + isopentenyl diphosphate -> diphosphate + geranyl diphosphate (the enzyme catalyzes the sequential condensation of two molecules of isopentenyl diphosphate with dimethylallyl diphosphate, producing geranyl diphosphate and farnesyl diphosphate) [Rubat 2017]; geranyl diphosphate + isopentenyl diphosphate -> diphosphate + (2E,6E)-farnesyl diphosphate (the enzyme catalyzes the sequential condensation of two molecules of isopentenyl diphosphate (IPP) with dimethylallyl diphosphate (DMAPP), producing geranyl diphosphate (GPP) and farnesyl diphosphate) [Rubat 2017]; geranyl diphosphate + isopentenyl diphosphate -> diphosphate + (2E,6E)-farnesyl diphosphate (the enzyme catalyzes the sequential condensation of two molecules of isopentenyl diphosphate with dimethylallyl diphosphate, producing geranyl diphosphate and farnesyl diphosphate) [Rubat 2017]
Substrates and products in Saccharomyces cerevisiae: geranyl diphosphate + isopentenyl diphosphate -> diphosphate + farnesyl diphosphate [Bartlett 1985]; geranyl diphosphate + isopentenyl diphosphate -> diphosphate + (2E,6E)-farnesyl diphosphate [Fischer 2011]
Metals and ions in Saccharomyces cerevisiae: Mg2+ (contains 3 Mg2+ ions) [Fischer 2011]
Specific activity in Saccharomyces cerevisiae: 2.33 µmol/min/mg [Bartlett 1985]
Function in Saccharomyces cerevisiae: metabolism (farnesyl diphosphate synthase is a key enzyme responsible for the supply of isoprenoid precursors for several essential metabolites, including sterols, dolichols and ubiquinone) [Rubat 2017]; physiological function (key enzyme responsible for the supply of isoprenoid precursors for several essential metabolites, including sterols, dolichols and ubiquinone) [Rubat 2017]
Variants in Saccharomyces cerevisiae: K254A/K197G (the mutations result in a loss of enzyme activity and a lethal phenotype) [Fischer 2011]; K254E/K197G (the mutations result in a loss of enzyme activity and a lethal phenotype) [Fischer 2011]; A99G (mutant enzyme shows a significant increase in the total concentration of isoprene: 2.4times compared to the wild-type strain. No detection of geranyl diphosphate) [Rubat 2017]; A99H (the strain carrying the variant shows significant differences on geranyl diphosphate concentrations and specific growth rate) [Rubat 2017]; A99H (variant shows significant difference on geranyl diphosphate concentrations and specific growth rate) [Rubat 2017]; A99K (no detection of geranyl diphosphate) [Rubat 2017]; A99K (the strain carrying the mutant enzyme accumulates high amounts of dimethylallyl diphosphate-isopentenyl diphosphate, with a decrease in geranyl diphosphate and farnesyl diphosphate) [Rubat 2017]; A99P (mutant enzyme shows a significant increase in the total concentration of isoprene: 6.0times compared to the wild-type strain. The mutant enzyme shows a significant accumulation of isoprene phosphate particularly of isopentenyl diphosphate and/or dimethylallyl diphosphate, which are not detected in the wild-type strain. 1.5fold increase in geranyl diphosphate concentration compared to wild-type enzyme) [Rubat 2017]; A99Q (mutant enzyme shows a significant increase in the total concentration of isoprene: 8.0times compared to the wild-type strain. The mutant enzyme shows a significant accumulation of isoprene phosphate particularly of isopentenyl diphosphate and/or dimethylallyl diphosphate, which are not detected in the wild-type strain. No detection of geranyl diphosphate) [Rubat 2017]; A99Q (the strain carrying the mutant enzyme accumulates high amounts of dimethylallyl diphosphate-isopentenyl diphosphate, with a decrease in geranyl diphosphate and farnesyl diphosphate) [Rubat 2017]; A99R (the strain carrying the variant shows significant differences on geranyl diphosphate concentrations and specific growth rate) [Rubat 2017]; A99R (variant shows significant difference on geranyl diphosphate concentrations and specific growth rate) [Rubat 2017]; A99T (mutant enzyme behaves similarly to the wild-type strain with respect to the geranyl diphosphate content) [Rubat 2017]; A99T (the mutant produces unquantifiable amounts of farnesyl diphosphate and no effect on geranyl diphosphate production is observed) [Rubat 2017]; A99T (the strain carrying the variant produces unquantifiable amounts of farnesyl diphosphate and no effect on geranyl diphosphate production is observed) [Rubat 2017]
Variants in Saccharomyces cerevisiae: A99V (mutant enzyme behaves similarly to the wild-type strain with respect to the geranyl diphosphate content) [Rubat 2017]; A99W (mutant enzyme shows a significant increase in the total concentration of isoprene: 2.1times compared to the wild-type strain. 3fold increase in geranyl diphosphate concentration compared to wild-type enzyme) [Rubat 2017]; A99Y (mutant enzyme shows a significant accumulation of isoprene phosphate particularly of isopentenyl diphosphate and/or dimethylallyl diphosphate, which are not detected in the wild-type strain) [Rubat 2017]; A99Y (mutant enzyme shows a significant increase in the total concentration of isoprene: 3.1times compared to the wild-type strain. The mutant enzyme shows a significant accumulation of isoprene phosphate particularly of isopentenyl diphosphate and/or dimethylallyl diphosphate, which are not detected in the wild-type strain. No detection of geranyl diphosphate) [Rubat 2017]; A99Y (the strain carrying the mutant enzyme accumulates high amounts of dimethylallyl diphosphate-isopentenyl diphosphate, with a decrease in geranyl diphosphate and farnesyl diphosphate) [Rubat 2017]
Purification in Saccharomyces cerevisiae: ammonium sulfate, affinity chromatography [Bartlett 1985]
Names used in Saccharomyces cerevisiae: ERG20 [Fischer 2011, Rubat 2017]; farnesyl diphosphate synthase [Fischer 2011]; FPPS [Fischer 2011, Rubat 2017]

Protein in Abies grandis: grand fir [Tholl 2001]
Substrates and products in Abies grandis: dimethylallyl diphosphate + 2 isopentenyl diphosphate -> (E,E)-farnesyl diphosphate + 2 diphosphate [Tholl 2001]; geranyl diphosphate + isopentenyl diphosphate -> diphosphate + (2E,6E)-farnesyl diphosphate [Tholl 2001]
Metals and ions in Abies grandis: Ca2+ (18% of Mg2+ activation at 0.5 mM, inhibition above) [Tholl 2001]; Co2+ (78% of Mg2+ activation at 1 mM) [Tholl 2001]; Mg2+ (maximal activity at 1 mM) [Tholl 2001]; Mg2+ (required for activity) [Tholl 2001]; Mn2+ (can replace Mg2+, maximal activity at 0.1 mM, inhibition above) [Tholl 2001]; Ni2+ (10% of Mg2+ activation at 0.5 mM, inhibition above) [Tholl 2001]; Zn2+ (91% of Mg2+ activation at 0.5 mM, almost complete inhibition at 5 mM) [Tholl 2001]
Activators (+) in Abies grandis: not activated by Tween 20, Triton X-100, Chaps or Nonidet P-40 [Tholl 2001]
Inhibitors (-) in Abies grandis: diphosphate (0.66 mM, 50% inhibition) [Tholl 2001]; farnesyl diphosphate (0.06 mM, 50% inhibition) [Tholl 2001]; K+ (500 mM, 63% inhibition in the presence of MgCl2) [Tholl 2001]; Mn2+ (strong inhibition above 0.1 mM, activation below) [Tholl 2001]
KM in Abies grandis: 0.0018 mM for geranyl diphosphate [Tholl 2001]; 0.009 mM for dimethylallyl diphosphate [Tholl 2001]; 0.0153 mM for isopentenyl diphosphate [Tholl 2001]; 0.0445 mM for Mn2+ [Tholl 2001]; 0.0712 mM for Mg2+ [Tholl 2001]
Source tissue in Abies grandis: sapling [Tholl 2001]
Molecular weight in Abies grandis: 110000 Da (gel filtration) [Tholl 2001]
pH optimum in Abies grandis: 7.5-8 [Tholl 2001]
Storage in Abies grandis: -80°C, 3 months, no loss of activity [Tholl 2001]
Purification in Abies grandis: DEAE-Sepharose, Mono Q, phenyl-Sepharose [Tholl 2001]

Protein in Bacillus subtilis: studied in [Takahashi 1981]
Substrates and products in Bacillus subtilis: dimethylallyl diphosphate + 2 isopentenyl diphosphate -> (E,E)-farnesyl diphosphate + 2 diphosphate [Takahashi 1981]; geranyl diphosphate + isopentenyl diphosphate -> diphosphate + farnesyl diphosphate (product: E)-farnesyl diphosphate) [Takahashi 1981]
Metals and ions in Bacillus subtilis: K+ (stimulates with geranyl diphosphate as substrate) [Takahashi 1981]; Mg2+ (required for activity) [Takahashi 1981]; Mn2+ (can partially replace Mg2+, less effective) [Takahashi 1981]; not activated by Na+ or Li+ [Takahashi 1981]
Activators (+) in Bacillus subtilis: 1,4-dithiothreitol (2 mM, 1.6fold stimulation) [Takahashi 1981]; 2-mercaptoethanol (10 mM, 1.2fold stimulation) [Takahashi 1981]; NH4+ (3fold stimulation with geranyl diphosphate as substrate) [Takahashi 1981]; NH4+ (5fold stimulation with dimethylallyl diphosphate as substrate) [Takahashi 1981]; Triton X-100 (0.5%, 3fold activation) [Takahashi 1981]; Tween 80 (0.5%, 2.3fold activation) [Takahashi 1981]
Inhibitors (-) in Bacillus subtilis: bacitracin [Takahashi 1981]; Ca2+ (5 mM, 80% inhibition) [Takahashi 1981]
KM in Bacillus subtilis: 0.018 mM for geranyl diphosphate [Takahashi 1981]; 0.05 mM for dimethylallyl diphosphate [Takahashi 1981]
Specific activity in Bacillus subtilis: 0.0012 µmol/min/mg [Takahashi 1981]
Molecular weight in Bacillus subtilis: 67000 Da (gel filtration) [Takahashi 1981]
pH optimum in Bacillus subtilis: 8.5 [Takahashi 1981]
Temperature optimum in Bacillus subtilis: 37 °C (assay at) [Takahashi 1981]
Storage in Bacillus subtilis: -20°C, at least 1 week, no loss of activity [Takahashi 1981]; 4°C, 5 days, 36% loss of activity [Takahashi 1981]
Purification in Bacillus subtilis: ammonium sulfate, Sephadex G-100, hydroxylapatite, DEAE-Sephadex A-50 [Takahashi 1981]

Protein in Ricinus communis: isoenzyme I and II [Green 1974]
Substrates and products in Ricinus communis: dimethylallyl diphosphate + 2 isopentenyl diphosphate -> (E,E)-farnesyl diphosphate + 2 diphosphate [Green 1974]; geranyl diphosphate + isopentenyl diphosphate -> diphosphate + farnesyl diphosphate (product: E)-farnesyl diphosphate) [Green 1974]
Metals and ions in Ricinus communis: Mg2+ (required for activity) [Green 1974]; Mg2+ (maximum activity at 1-2 mM) [Green 1974]; Mn2+ (activation at 0.25-0.50 mM, inhibition above) [Green 1974]
Inhibitors (-) in Ricinus communis: iodoacetamide (8 mM, 33% inhibition) [Green 1974]; Mn2+ (activates at 0.25-0.50 mM, inhibition above) [Green 1974]; neither iodoacetamide nor N-ethylmaleimide inhibits at concentration less than 5 mM [Green 1974]; N-ethylmaleimide (8 mM, 54% inhibition) [Green 1974]; p-hydroxymercuribenzoate (1 mM, 25% inhibition) [Green 1974]
KM in Ricinus communis: 0.0045 mM for dimethylallyl diphosphate (0.042-0.056 mg/ml protein, isoenzyme II, Km values depend on protein concentration) [Green 1974]; 0.0059 mM for dimethylallyl diphosphate (0.042-0.056 mg/ml protein, isoenzyme I, Km values depend on protein concentration) [Green 1974]; 0.032 mM for isopentenyl diphosphate (0.042-0.056 mg/ml protein, isoenzyme II, Km values depend on protein concentration) [Green 1974]; 0.036 mM for geranyl diphosphate (0.042-0.056 mg/ml protein, isoenzyme I, Km values depend on protein concentration) [Green 1974]; 0.039 mM for geranyl diphosphate (0.042-0.056 mg/ml protein, isoenzyme II, Km values depend on protein concentration) [Green 1974]; 0.048 mM for isopentenyl diphosphate (0.042-0.056 mg/ml protein, isoenzyme I, Km values depend on protein concentration) [Green 1974]
Specific activity in Ricinus communis: 0.04 µmol/min/mg (isoenzyme II) [Green 1974]; 0.06 µmol/min/mg (isoenzyme I) [Green 1974]
Molecular weight in Ricinus communis: 56000 Da (gel filtration, enzyme I, protein concentration 0.02 mg/ml) [Green 1974]; 60000 Da (gel filtration, enzyme II, protein concentration 0.02 mg/ml) [Green 1974]; 72500 Da (gel filtration, protein concentration 25 mg/ml) [Green 1974]
pH optimum in Ricinus communis: 6.8 [Green 1974]
pH range in Ricinus communis: 5.5-8.5 (approx. 45% of maximal activity at pH 5.5, approx. 60% of activity maximum at pH 8.5, emzyme I) [Green 1974]

Protein in Phaedon cochleariae: studied in [Frick 2013]
Natural substrates and products in Phaedon cochleariae: dimethylallyl diphosphate + geranyl diphosphate -> diphosphate + (2E,6E)-farnesyl diphosphate (the enzyme is involved in the biosynthesis of the monoterpenoid precursors needed for formation of the defensive compound chrysomelidial. Farnesyl diphosphate serves as precursor for various primary metabolites and juvenile required hormone) [Frick 2013]
Substrates and products in Phaedon cochleariae: dimethylallyl diphosphate + 2 isopentenyl diphosphate -> 2 diphosphate + (2E,6E)-farnesyl diphosphate (the enzyme is bifunctional and produces (2E,6E)-farnesyl diphosphate or geranyl diphosphate from dimethylallyl diphosphate and isopentenyl diphosphate depending on the divalent metal cofactor present. The enzyme is far more active with Co2+ as an additive than with any other tested metal ion. In the presence of Co2+ or Mn2+, with dimethylallyl diphosphate as a cosubstrate, it produces about 96% geranyl diphosphate and only 4% farnesyl diphosphate. In contrast, with Mg2+ as an additive, the enzyme produces 18% geranyl diphosphate and 82% farnesyl diphosphate) [Frick 2013]; dimethylallyl diphosphate + geranyl diphosphate -> diphosphate + (2E,6E)-farnesyl diphosphate (the production of farnesyl diphosphate from dimethylallyl diphosphate and geranyl diphosphate is most active by addition of 0.5 mM Mg2+ compared with any other tested cofactor. At a constant 0.5 mM Co2+, and an ascending Mg2+ concentration, PcIDS1 displayed low farnesyl diphosphate forming activity. If Mg2+ is constant at 5 mM and Co2+ concentrations vary, high farnesyl diphosphate production can be observed only at Co2+ concentrations below 0.1 mM. As soon as the Co2+ concentration ascends, the farnesyl diphosphate-forming activity decreases dramatically. The Mg2+-catalyzed activity of the enzyme is abolished as soon as Co2+ reaches its optimal concentration) [Frick 2013]
Metals and ions in Phaedon cochleariae: Co2+ (with dimethylallyl diphosphate and isopentenyl diphosphate the enzyme is far more active with Co2+ as an additive than with any other tested metal ion. In the presence of Co2+ or Mn2+, with dimethylallyl diphosphate as a cosubstrate, the enzyme produces about 96% geranyl diphosphate and only 4% farnesyl diphosphate. In contrast, with Mg2+ as an additive, PcIDS1 produces 18% geranyl diphosphate and 82% farnesyl diphosphate) [Frick 2013]; Mg2+ (with the substrates dimethylallyl diphosphate and isopentenyl diphosphate the enzyme is far more active with Co2+ as an additive than with any other tested metal ion. In the presence of Co2+ or Mn2+, with dimethylallyl diphosphate as a cosubstrate, the enzyme produces about 96% geranyl diphosphate and only 4% farnesyl diphosphate. In contrast, with Mg2+ as an additive, PcIDS1 produces 18% geranyl diphosphate and 82% farnesyl diphosphate. The production of farnesyl diphosphate from dimethylallyl diphosphate and geranyl diphosphate is most active by addition of 0.5 mM Mg2+ compared with any other tested cofactor. At a constant 0.5 mM Co2+, and an ascending Mg2+ concentration, PcIDS1 displayed low farnesyl diphosphate forming activity. If Mg2+ is constant at 5 mM and Co2+ concentrations vary, high farnesyl diphosphate production can be observed only at Co2+ concentrations below 0.1 mM. As soon as the Co2+ concentration ascends, the farnesyl diphosphate-forming activity decreases dramatically. The Mg2+-catalyzed activity of the enzyme is abolished as soon as Co2+ reaches its optimal concentration) [Frick 2013]; the enzyme is inactive without adding divalent metal cations [Frick 2013]
Inhibitors (-) in Phaedon cochleariae: geranyl diphosphate [Frick 2013]; isopentenyl diphosphate (substrate inhibition) [Frick 2013]
Ki in Phaedon cochleariae: 0.322 mM for geranyl diphosphate (fixed substrate isopentenyl diphosphate (0.05 mM), pH and temperature not specified in the publication, metal cofactor: Mg2+) [Frick 2013]; 1.05 mM for isopentenyl diphosphate (fixed substrate geranyl diphosphate (0.05 mM), pH and temperature not specified in the publication, metal cofactor: Mg2+) [Frick 2013]
KM in Phaedon cochleariae: 0.0012 mM for geranyl diphosphate (fixed substrate isopentenyl diphosphate (0.05 mM), pH and temperature not specified in the publication, metal cofactor: Mg2+) [Frick 2013]; 0.0015 mM for isopentenyl diphosphate (fixed substrate geranyl diphosphate (0.05 mM), pH and temperature not specified in the publication, metal cofactor: Co2+) [Frick 2013]; 0.007 mM for isopentenyl diphosphate (fixed substrate geranyl diphosphate (0.05 mM), pH and temperature not specified in the publication, metal cofactor: Mg2+) [Frick 2013]; 0.0243 mM for geranyl diphosphate (fixed substrate isopentenyl diphosphate (0.05 mM), pH and temperature not specified in the publication, metal cofactor: Co2+) [Frick 2013]
Function in Phaedon cochleariae: physiological function (the enzyme is involved in the biosynthesis of the monoterpenoid precursors needed for formation of the defensive compound chrysomelidial) [Frick 2013]
Subunits in Phaedon cochleariae: dimer (2 * 45800, the enzyme is always present as a dimer regardless of the added cofactor, in the case of Mg2+, the dimeric protein possesses the largest volume (93800 Da), most likely due to a more relaxed conformation. With Co2+, the enzyme seems to have a more compact conformation (87600 Da), which may be responsible for the change in product spectrum calculated from sequence) [Frick 2013]
Molecular weight in Phaedon cochleariae: 45800 Da (2 * 45800, the enzyme is always present as a dimer regardless of the added cofactor, in the case of Mg2+, the dimeric protein possesses the largest volume (93800 Da), most likely due to a more relaxed conformation. With Co2+, the enzyme seems to have a more compact conformation (87600 Da), which may be responsible for the change in product spectrum calculated from sequence) [Frick 2013]; 87600 Da (enzyme-Co2+ complex, gel filtration) [Frick 2013]; 93800 Da (enzyme-Mg2+ complex, gel filtration) [Frick 2013]
pI in Phaedon cochleariae: 8.63 (calculated from sequence) [Frick 2013]
Cloning in Phaedon cochleariae: expression in Escherichia coli after truncation of the signal sequence at the 5'-end of the coding region [Frick 2013]
Names used in Phaedon cochleariae: PcIDS1 [Frick 2013]

References:
[Takahashi 1981] Takahashi, I.; Ogura, K. Farnesyl pyrophosphate synthetase from Bacillus subtilis (1981), J. Biochem., 89, 1581-1587.
[Green 1974] Green, T.R.; West, C.A. Purification and characterization of two forms of geranyl transferase from Ricinus communis (1974), Biochemistry, 13, 4720-4729.
[Bartlett 1985] Bartlett, D.L.; King, C.H.R.; Poulter, C.D. Purification of farnesylpyrophosphate synthetase by affinity chromatography (1985), Methods Enzymol., 110, 171-184.
[Tholl 2001] Tholl, D.; Croteau, R.; Gershenzon, J. Partial purification and characterization of the short-chain prenyltransferases, gernayl diphospate synthase and farnesyl diphosphate synthase, from Abies grandis (grand fir) (2001), Arch. Biochem. Biophys., 386, 233-242.
[Szajnman 2008] Szajnman, S.H.; Garcia Linares, G.E.; Li, Z.H.; Jiang, C.; Galizzi, M.; Bontempi, E.J.; Ferella, M.; Moreno, S.N.; Docampo, R.; Rodriguez, J.B. Synthesis and biological evaluation of 2-alkylaminoethyl-1,1-bisphosphonic acids against Trypanosoma cruzi and Toxoplasma gondii targeting farnesyl diphosphate synthase (2008), Bioorg. Med. Chem., 16, 3283-3290.
[Li 2012] Li, Z.H.; Cintron, R.; Koon, N.A.; Moreno, S.N. The N-terminus and the chain-length determination domain play a role in the length of the isoprenoid product of the bifunctional Toxoplasma gondii farnesyl diphosphate synthase (2012), Biochemistry, 51, 7533-7540.
[Rosso 2011] Rosso, V.S.; Szajnman, S.H.; Malayil, L.; Galizzi, M.; Moreno, S.N.; Docampo, R.; Rodriguez, J.B. Synthesis and biological evaluation of new 2-alkylaminoethyl-1,1-bisphosphonic acids against Trypanosoma cruzi and Toxoplasma gondii targeting farnesyl diphosphate synthase (2011), Bioorg. Med. Chem., 19, 2211-2217.
[Frick 2013] Frick, S.; Nagel, R.; Schmidt, A.; Bodemann, R.R.; Rahfeld, P.; Pauls, G.; Brandt, W.; Gershenzon, J.; Boland, W.; Burse, A. Metal ions control product specificity of isoprenyl diphosphate synthases in the insect terpenoid pathway (2013), Proc. Natl. Acad. Sci. USA, 110, 4194-4199.
[Fischer 2011] Fischer, M.J.; Meyer, S.; Claudel, P.; Bergdoll, M.; Karst, F. Identification of a lysine residue important for the catalytic activity of yeast farnesyl diphosphate synthase (2011), Protein J., 30, 334-339.
[Aripirala 2014] Aripirala, S.; Gonzalez-Pacanowska, D.; Oldfield, E.; Kaiser, M.; Amzel, L.M.; Gabelli, S.B. Structural and thermodynamic basis of the inhibition of Leishmania major farnesyl diphosphate synthase by nitrogen-containing bisphosphonates (2014), Acta Crystallogr. Sect. D, 70, 802-810.
[Maheshwari 2020] Maheshwari, S.; Kim, Y.S.; Aripirala, S.; Murphy, M.; Amzel, L.M.; Gabelli, S.B. Identifying structural determinants of product specificity in Leishmania major farnesyl diphosphate synthase (2020), Biochemistry, 59, 2751-2759 .
[Rubat 2017] Rubat, S.; Varas, I.; Sepulveda, R.; Almonacid, D.; Gonzalez-Nilo, F.; Agosin, E. Increasing the intracellular isoprenoid pool in Saccharomyces cerevisiae by structural fine-tuning of a bifunctional farnesyl diphosphate synthase (2017), FEMS Yeast Res., 17, fox032 .
[Mukherjee 2019] Mukherjee, S.; Basu, S.; Zhang, K. Farnesyl pyrophosphate synthase is essential for the promastigote and amastigote stages in Leishmania major (2019), Mol. Biochem. Parasitol., 230, 8-15 .